Il23r
Organism: Mus musculus
Protein name: Interleukin-23 receptor

Ligands in cell-cell communication lists:
1. Il23a (Interleukin-23 subunit alpha): listed by Baccin 2020, Cain 2020, CellTalkDB, ConnectomeDB2025, NicheNet v1, Skelly 2018, Yuzwa 2016; inferred from the human pair; Interleukin; secreted ligand; curators' verdict: not expressed; PMID 27193299, 12023369, 29287995
2. Il12b (Interleukin-12 subunit beta): listed by Baccin 2020, Cain 2020, NicheNet v1, Skelly 2018, Yuzwa 2016; predicted; Interleukin; secreted ligand; curators' verdict: not expressed